Reaction: biochanin A,[reduced NADPH---hemoprotein reductase]:oxygen oxidoreductase (3'-hydroxylating)
KEGG reaction R07776

[Equation]
Biochanin A + [Reduced NADPH---hemoprotein reductase] + Oxygen <=> Pratensein + [Oxidized NADPH---hemoprotein reductase] + H2O

[Compounds]
- H2O (C00001, H2O)
- Oxygen (C00007, O2)
- Biochanin A (C00814, C16H12O5)
- [Reduced NADPH---hemoprotein reductase] (C03024)
- [Oxidized NADPH---hemoprotein reductase] (C03161)
- Pratensein (C10520, C16H12O6)

[Substrate-product pairs]
- Biochanin A / Pratensein (RC00046)

[Pathways]
- Isoflavonoid biosynthesis (map00943)

[Enzymes]
- isoflavone 3'-hydroxylase (EC 1.14.14.88)

[Orthologs]
- isoflavone 3'-hydroxylase (CYP81E9, K22932)
